MNXR186059: reaction in the MetaNetX namespace

Reaction: heptanoyl-CoA (MNXM1104615) + 5 malonyl-CoA (MNXM1106093) + 22 NADPH (MNXM738702) = 10 CO2 (MNXM13) + C32-mycoketide-CoA (MNXM164632) + 22 NADP(+) (MNXM5) + 10 CoA (MNXM727276) + 11 H2O (WATER)
Not balanced or not checked.
Compounds:
- heptanoyl-CoA (MNXM1104615; chebi:78811), C28H44N7O17P3S, charge -4, SMILES CCCCCCC(=O)SCCNC(=O)CCNC(=O)[C@H](O)C(C)(C)COP(=O)([O-])OP(=O)([O-])OC[C@H]1O[C@@H](N2C=NC3=C2N=CN=C3N)[C@H](O)[C@@H]1OP(=O)([O-])[O-]
- malonyl-CoA (MNXM1106093; chebi:57384), C24H33N7O19P3S, charge -5, SMILES CC(C)(COP(=O)([O-])OP(=O)([O-])OC[C@H]1O[C@@H](N2C=NC3=C2N=CN=C3N)[C@H](O)[C@@H]1OP(=O)([O-])[O-])[C@@H](O)C(=O)NCCC(=O)NCCSC(=O)CC(=O)[O-]
- NADPH (MNXM738702; chebi:57783), C21H26N7O17P3, charge -4, SMILES NC(=O)C1=CN([C@@H]2O[C@H](COP(=O)([O-])OP(=O)([O-])OC[C@H]3O[C@@H](N4C=NC5=C4N=CN=C5N)[C@H](OP(=O)([O-])[O-])[C@@H]3O)[C@@H](O)[C@H]2O)C=CC1
- CO2 (MNXM13; chebi:16526), CO2, charge 0, SMILES O=C=O
- C32-mycoketide-CoA (MNXM164632; metacycM:CPD-18606), C53H96N7O16P3S, charge -4, SMILES CCCCCCC[C@H](C)CCC[C@H](C)CCC[C@H](C)CCC[C@H](C)CCC[C@H](C)CCCSCCNC(=O)CCNC(=O)[C@H](O)C(C)(C)COP(=O)([O-])OP(=O)([O-])OC[C@H]1O[C@@H](N2C=NC3=C2N=CN=C3N)[C@H](O)[C@@H]1OP(=O)([O-])[O-]
- NADP(+) (MNXM5; chebi:58349), C21H25N7O17P3, charge -3, SMILES NC(=O)C1=CC=C[N+]([C@@H]2O[C@H](COP(=O)([O-])OP(=O)([O-])OC[C@H]3O[C@@H](N4C=NC5=C4N=CN=C5N)[C@H](OP(=O)([O-])[O-])[C@@H]3O)[C@@H](O)[C@H]2O)=C1
- CoA (MNXM727276; chebi:57287), C21H32N7O16P3S, charge -4, SMILES CC(C)(COP(=O)([O-])OP(=O)([O-])OC[C@H]1O[C@@H](N2C=NC3=C2N=CN=C3N)[C@H](O)[C@@H]1OP(=O)([O-])[O-])[C@@H](O)C(=O)NCCC(=O)NCCS
- H2O (WATER; mnx:WATER), H2O, charge 0, SMILES [H]O[H]

The same reaction in each source database:
- ModelSEED rxn45026: 22 NADPH + 32 H+ + 5 Malonyl-CoA + heptanoyl-CoA = 11 H2O + 22 NADP + 10 CoA + 10 CO2 + 4,8,12,16,20-pentamethylheptacosanoyl-CoA
